A lipid-related gene of Rattus norvegicus (LIPID MAPS Proteome Database).

EC Number: 2.3.1.43
Summary: enzyme involved in the metabolism of plasma lipoproteins [RGD, Feb 2006]
KEGG pathways: Glycerophospholipid metabolism
Reactome pathways: HDL-mediated lipid transport; Lipid digestion, mobilization, and transport; Lipoprotein metabolism; Metabolism; Metabolism of lipids and lipoproteins
GO function: phosphatidylcholine-sterol O-acyltransferase activity (IEA)
GO process: cholesterol esterification (IEA); cholesterol homeostasis (IEA); cholesterol metabolic process (IEA); high-density lipoprotein particle remodeling (IEA); lipoprotein biosynthetic process (IEA); phosphatidylcholine biosynthetic process (IEA); regulation of high-density lipoprotein particle assembly (IEA); reverse cholesterol transport (IEA); very-low-density lipoprotein particle remodeling (IEA)
GO component: extracellular vesicular exosome (IEA); high-density lipoprotein particle (IEA)
Domains: Alpha/Beta hydrolase fold; Lecithin:cholesterol/phospholipid:diacylglycerol acyltransferase

Name of this entry: Lcat, lecithin cholesterol acyltransferase (Rattus norvegicus).